Transcriptome analysis of the molecular mechanism underlying immunity- and reproduction trade-off in Locusta migratoria infected by Micrococcus luteus
Transcriptome analysis of the molecular mechanism underlying immunity- and reproduction trade-off in Locusta migratoria infected by Micrococcus luteus. Shaohua Wang, et al. PLoS One. 2019;14(8):e0211605. PMC6693777, F6

Red indicates significantly up-regulated transcripts.

Candidate Homo sapiens genes, from OCR of the figure and alias matching: SKP2, MST1, MDM2, BNIP3, PTEN, INSR, INS, ATM, IL6, CDK2, STAT3, KLF2, EGF, FOXG1, GOPC
